D,L-Malic Acid (cpd30634) in ModelSEED biochemistry

Formed in:
- D,L-Malic Acid [inside] <=> D,L-Malic Acid [outside] (rxn39116)